Automatic matches of the figure's words to Homo sapiens gene names (unchecked): CACYBP, CALR, PGK1, TFRC, CTSB, ACTR2, TPM3, LCP1, TH
Automatic matches of the figure's words to Mus musculus gene names (unchecked): Cacybp, Calr, Pgk1, Tfrc, Ctsb, Actr2, Tpm3, Lcp1, Th

Caption: Protein-protein interaction networks in the yellow and blue modules and GSEA of FPR2. (a) A PPI network based on the genes in the yellow module was constructed to observe the intramodule gene interactions. (b) PPI network based on the genes in the blue module. (c) GSEA demonstrating the up- and downregulated GO pathways in cells with increased FPR2 expression. (d) GSEA demonstrating the downregulated KEGG pathway in cells with increased FPR2 expression.
Paper: Single-Cell Analysis Reveals the Role of the Neuropeptide Receptor FPR2 in Monocytes in Kawasaki Disease: A Bioinformatic Study. Tengyang Wang, et al. Dis Markers. 2022;2022:1666240. PMC9177323, F6
Pathway figure: Single-Cell Analysis Reveals the Role of the Neuropeptide Receptor FPR2 in Monocytes in Kawasaki Disease: A Bioinformatic Study
